Canonical and non-canonical Wnt pathways have differing effects in cancer
The heterogeneity of store-operated calcium entry in melanoma. Robert Hooper, et al. Sci China Life Sci. 2016 Aug;59(8):764-769. PMC4991353, F2

The canonical and non-canonical Wnt pathways have differing effects in cancer. A, Wnt1/3 binds the G-protein coupled receptor Fzd and the tyrosine kinase receptors LRP5/6 to initiate signaling through the canonical signaling pathway. The resulting signaling complex promotes β-catenin translocation to the nucleus and thus drives the radial growth phase of melanoma, whereby cells differentiate and proliferate on the dermis. B, An increase in Wnt5a activates the non-canonical Wnt signaling pathway through Fzd and the tyrosine kinase ROR2. Downstream effectors such as Arf6, Akt, Jnk and PKC drive a transition to the vertical growth phase, whereby melanoma invade through the dermis and metastasize. C, Conversely, in breast cancer cells, Wnt5a signaling though the non-canonical pathway activates CAMKII to facilitate β-catenin degradation, preventing the transcription of genes that promote metastasis and invasion.

Candidate Homo sapiens genes, from OCR of the figure and alias matching: APC, CTNNB1, ARF6, LRP6, LRP5, ROR2
